Pathway figure: Prostaglandin synthesis pathway
Paper: Cyclooxygenase-2 in Newborn Hyperoxic Lung Injury. Rodney D. Britt, et al. Free Radic Biol Med. ;0:502-511. PMC3752000, F6
Candidate Homo sapiens genes, from OCR of the figure and alias matching: GPR162, PTGS1, PTGS2, PTGES, TBXAS1, HPGDS, PTGDS, HPGD

Caption: Prostaglandin synthesis pathway. Arachidonic acid is released from membrane bound phospholipids by phospholipase A2. COX-1 and COX-2 metabolize arachidonic acid into PGH2. Specific synthases including hematopoietic prostaglandin D synthase (HPGDS), microsomal prostaglandin E synthase (MPGES), and thromboxane A2 synthase (TXAS) metabolizes PGH2 into PGD2, PGE2, and TXA2, respectively. PGD2 can be enzymatically converted into 13, 14-dihydro-15-keto-PGD2 by 15-hydroxy-prostaglandin dehydrogenase (15- PGDH). Additionally, PGD2 nonenzymatically converts, via dehydration, into PGJ2 which upon additional dehydration converts into 15-deoxy-Δ12, 14-PGJ2. Thromboxane A2 synthase produces TXA2 which nonezymatically converts into the stable metabolite,TXB2.
